Organism: Pseudomonas aeruginosa UCBPP-PA14
EC: 2.1.2.11
Copies in the complex: 10

Function
Catalyzes the reversible reaction in which hydroxymethyl group from 5,10-methylenetetrahydrofolate is transferred onto alpha-ketoisovalerate to form ketopantoate.

Reactions catalysed
α-Ketoisovaleric acid + 5,10-Methylene-THF + Water => Tetrahydrofolic acid + 2-dehydropantoate

Enzyme or complex: 3-methyl-2-oxobutanoate hydroxymethyltransferase (3-methyl-2-oxobutanoate hydroxymethyltransferase 2, panB2, UniProt Q02FU3)